NAPEPLD (N-acyl-phosphatidylethanolamine-hydrolyzing phospholipase D, Q6IQ20), Homo sapiens

Lipid metabolism enzyme curated in SwissLipids (SLP:000001132). Curated reactions: 3.

1. 1,2-di(9Z-octadecenoyl)-sn-glycero-3-phospho-(N-hexadecanoyl)-ethanolamine + H2O => N-hexadecanoyl ethanolamine + H+ + 1,2-di-(9Z-octadecenoyl)-sn-glycero-3-phosphate (RHEA:45541)
2. H2O + N-acylphosphatidylethanolamine => N-acylethanolamine + 1,2-diacyl-sn-glycero-3-phosphate + H+ (RHEA:33160)
3. 1 H2O + 1 N-(5Z,8Z,11Z,14Z-eicosatetraenoyl)-1,2-diacyl-sn-glycero-3-phosphoethanolamine => 1 H+ + 1 1,2-diacyl-sn-glycero-3-phosphate + 1 anandamide (RHEA:56549)